Reaction: Acceptor + 4-Nitrobutyryl-CoA <-> Reduced acceptor + 4-Nitronate-but-2-enoyl-CoA (SABIO-RK)

Homo sapiens: medium-chain-acyl-CoA dehydrogenase (EC 1.3.8.7).
  Acceptor + 4-Nitrobutyryl-CoA => 4-Nitronate-but-2-enoyl-CoA + Reduced acceptor; rate law Michaelis-Menten; recombinant; pH 8, 25 °C; Km(4-Nitrobutyryl-CoA) 1.41e-05 ± 1.9e-06 M, Kd(4-Nitrobutyryl-CoA) 1.05e-05 ± 2.6e-06 M, concentration(4-Nitrobutyryl-CoA) 0 to 3e-05 M, kcat/Km(4-Nitrobutyryl-CoA) 2e+04 M^-1 s^-1, concentration(Acceptor) 0.0002 M, kcat 0.24 ± 0.01 s^-1